Glycerophospholipid metabolism in Yersinia enterocolitica serotype O:8 / biotype 1B (strain NCTC 13174 / 8081)

Class: Membrane lipid metabolism

Member: Glycerol-3-phosphate dehydrogenase [NAD(P)+], gene gpsA (YE0081), UniProt A1JHY5, EC 1.1.1.94
  dihydroxyacetone phosphate + NADH + H(+) => sn-glycerol 3-phosphate + NAD(+) [RHEA:11092]
  dihydroxyacetone phosphate + NADPH + H(+) => sn-glycerol 3-phosphate + NADP(+) [RHEA:11096]
  Location: Cytoplasm
  Function: Catalyzes the reduction of the glycolytic intermediate dihydroxyacetone phosphate (DHAP) to sn-glycerol 3-phosphate (G3P), the key precursor for phospholipid synthesis.
  Evidence for the pathway: by sequence model
